GRAP: innate immunity interactions
Curated in InnateDB. Organism: Homo sapiens.

EPOR interacts with GRAP (physical association). pull down, acute megakaryocytic leukemia cell line, PMID 8647802
GRAP interacts with ABL1 (physical association). anti bait coimmunoprecipitation, lymphocyte, chronic myeloid leukemia cell line, PMID 8647802
GRAP interacts with SOS1 (physical association). pull down, erythroblast, erythroleukemia cell line, PMID 8647802
KIT interacts with GRAP (physical association). pull down, acute megakaryocytic leukemia cell line, PMID 8647802